Decreased, Ovarian E2 leads to Decrease, E2 blood concentrations at hypothalamus
Key event relationship 1085, AOP-Wiki
Upstream event: Decreased, Ovarian E2
Downstream event: Decrease, E2 blood concentrations at hypothalamus

Part of:
- Antiestrogen activity leading to ovarian adenomas and granular cell tumors in the mouse (AOP 165)